Ephdine (cpd03505) in ModelSEED biochemistry

formula C15H9O7, charge -1, mass 300.0; SMILES [O-]c1cc2c([O-])cc(O)cc2[o+]c1-c1cc(O)c(O)c(O)c1; InChIKey JKHRCGUTYDNCLE-UHFFFAOYSA-M

Synonyms: 3,3',4',5,5',7-Hexahydroxy-2-phenylbenzopyrylium chloride; 3,3',4',5,5',7-Hexahydroxyflavylium chloride; 3,5,7-Trihydroxy-2-(3,4,5-trihydroxyphenyl)benzopyrylium chloride; 3,5,7-Trihydroxy-2-(3,4,5-trihydroxyphenyl)benzopyryliumchlorid; 7-hydroxy-2-(3,4,5-trihydroxyphenyl)-1-benzopyran-1-ium-3,5-bis(olate); 7-hydroxy-2-(3,4,5-trihydroxyphenyl)chromenium-3,5-bis(olate); Chlorure de 3,5,7-trihydroxy-2-(3,4,5-trihydroxyphenyl)benzopyrylium; Delfinidol chloride

KEGG C05908; MetaCyc CPD-7090; ChEBI 144775

Formed in:
- O2 + 2-Oxoglutarate + Leucodelphinidin => 2 H2O + CO2 + Succinate + H+ + Ephdine (rxn03412, EC 1.14.11.-, 1.14.11.19)
- 2 NADP + (-)-Epigallocatechin <=> 2 NADPH + 3 H+ + Ephdine (rxn11672, EC 1.3.1.77)
- 28 O2 + 28 2-Oxoglutarate + 32 Leucodelphinidin => 28 H2O + 28 CO2 + 43 Succinate + 80 H+ + 28 Ephdine (rxn31466)
- 2 NADP + (+)-Gallocatechin <=> 2 NADPH + 3 H+ + Ephdine (rxn35642, EC 1.3.1.77)
- 2 NAD + (+)-Gallocatechin <=> 2 NADH + 3 H+ + Ephdine (rxn35643, EC 1.3.1.77)
- 2 NAD + (-)-Epigallocatechin <=> 2 NADH + 3 H+ + Ephdine (rxn35644, EC 1.3.1.77)
- 2 NADP + (-)-gallocatechin <=> 2 NADPH + 3 H+ + Ephdine (rxn44594)
- 2 NADP + (+)-epigallocatechin <=> 2 NADPH + 3 H+ + Ephdine (rxn45909)
Consumed in:
- UDP-glucose + Ephdine <=> UDP + Mirtillin (rxn04391, EC 2.4.1.115)
- 2 NADP + 7 H+ + Ephdine <=> 2 NADPH + (-)-Epigallocatechin (rxn04398, EC 1.3.1.77)
- 5 H+ + Ephdine <=> (-)-Epigallocatechin (rxn21054, EC 1.3.1.77)
- Ephdine + UDP-GLUCOSE <=> UDP + Mirtillin (rxn24461, EC 2.4.1.115)
- NADPH + 4 H+ + Ephdine <=> NADP + (-)-Epigallocatechin (rxn31513)